MNXR105631: Y+LAT2 Utilized transport

Reaction: L-alanine (MNXM1105732) [side 1] + Na(+) (MNXM27) [side 1] + L-tryptophan (MNXM741553) [side 2] = L-alanine (MNXM1105732) [side 2] + Na(+) (MNXM27) [side 2] + L-tryptophan (MNXM741553) [side 1]
Mass and charge balanced. Transport between compartments.
Compounds:
- L-alanine (MNXM1105732; chebi:57972), C3H7NO2, charge 0, SMILES C[C@H]([NH3+])C(=O)[O-]
- Na(+) (MNXM27; chebi:29101), Na, charge 1, SMILES [Na+]
- L-tryptophan (MNXM741553; chebi:57912), C11H12N2O2, charge 0, SMILES [NH3+][C@@H](CC1=CNC2=C1C=CC=C2)C(=O)[O-]

The same reaction in each source database:
- BiGG r1691 (Y+LAT2 Utilized transport): L-Alanine [cytosol] + Sodium [cytosol] + L-Tryptophan [extracellular] = L-Tryptophan [cytosol] + L-Alanine [extracellular] + Sodium [extracellular]
- VMH r1691: Sodium [extracellular] + L-alanine [extracellular] + L-tryptophan [cytosol] => Sodium [cytosol] + L-alanine [cytosol] + L-tryptophan [extracellular]
